Diseases of Mismatch Repair (MMR)

Organism: Homo sapiens
Source: Reactome R-HSA-5423599

Defects in mammalian DNA mismatch repair (MMR) genes (MLH1, PMS2, MSH2, and MSH6) are characterized by microsatellite instability and reduced fidelity during replication and repair steps. The MMR proteins interact with each other to execute steps within the mismatch repair pathway. Defective variants of these proteins are associated with nonpolyposis colorectal cancer. The MutS proteins are thought to directly contact double-stranded DNA, scanning along the genomic DNA for mismatches analogous to a "sliding clamp" until they encounter a base pair containing a mismatch. The MutS proteins interact with multiple proteins including other MLH and MutL, the later have significant amino acid identify and structural similarity to the MLH proteins, as well as RPA, EXO1, RFC, possibly HMGB1, and other less well-characterized proteins.
With respect to the mutator function, the MSH2/MutSaplha heterodimer is thought primarily to repair single-base substitutions and 1 bp insertiondeletion mutations, while MSH2/MutSbeta is thought primarily to repair 1-4 bp insertiondeletion mutations. The MLH and MutL heterodimer proteins interact with heterodimers of MutS proteins to help catalyze different functions. MLH1:MutLalpha is the primary complex that interacts with both MutS alpha and beta complex in mechanisms thought to be relevant to cancer prevention. Recent studies suggest that MLH1:MLH3 may also contributes to some of these processes as well, but in all mechanisms tested to a lesser degree than MLH1:PMS2.
Heterozygous mutations in the MLH1 gene result in hereditary nonpolyposis colorectal cancer-2 (Papadopoulos et al., 1994).
Variants of the MSH2 gene are associated with hereditary nonpolyposis colorectal cancer. Alteration of MSH2 is also involved in Muir-Torre syndrome and mismatch repair cancer syndrome (Fishel et al. 1993).
Defects in the MSH3 gene are a cause of susceptibility to endometrial cancer (Risinger et al. 1996).
Defects in the MSH6 gene are less common than MLH1 and MSH2 defects. They have been mostly observed in atypical HNPCC families and are characterized by a weaker family history of tumor development, higher age at disease onset, and low degrees of microsatellite instability (MSI) (Lucci-Cordisco et al. 2001).
Mutations in the PMS2 gene are associated with hereditary nonpolyposis colorectal cancer, Turcot syndrome, and are a cause of supratentorial primitive neuroectodermal tumors. Heterozygous truncating mutations in PMS2 play a role in a small subset of hereditary nonpolyposis colorectal carcinoma (Lynch syndrome, HNPCC-like) families. PMS2 mutations lead to microsatellite instability with carriers showing a microsatellite instability high phenotype and loss of PMS2 protein expression in all tumors (Hamilton et al. 1995, Hendriks et al. 2006).
References, PMID: 8782829, 8128251, 7661930, 14574004, 8252616, 11389087, 16464822, 16472587

Parent pathway: Diseases of DNA repair
Contains the pathways:
- Defective Mismatch Repair Associated With MSH3
- Defective Mismatch Repair Associated With MLH1
- Defective Mismatch Repair Associated With MSH6
- Defective Mismatch Repair Associated With MSH2
- Defective Mismatch Repair Associated With PMS2

Members (sub-pathways included) (5): MLH1, MSH2, MSH3, MSH6, PMS2